AGT
Type: protein
Organism: Homo sapiens
Identifier: P01019
Protein name: Angiotensinogen

Targets:
AGT up-regulates AGTR2 (indirect). PMID 16597412
AGT up-regulates the activity of TRPC6 (indirect). PMID 24850910
AGT up-regulates AGTR1 by binding. PMID 16597412
AGT up-regulates the activity of AGTR1 by binding. PMID 17346243
AGT up-regulates the activity of REN by binding. PMID 32201502